Peroxisomal fatty acid beta-oxidation in Cavia porcellus (Guinea pig)

Class: Lipid metabolism

Member: Peroxisomal acyl-coenzyme A oxidase 1, gene ACOX1, UniProt Q9Z1N0, EC 1.3.3.6
  a 2,3-saturated acyl-CoA + O2 => a (2E)-enoyl-CoA + H2O2 [RHEA:38959]
  a very-long-chain 2,3-saturated fatty acyl-CoA + O2 => a very-long-chain (2E)-enoyl-CoA + H2O2 [RHEA:78847]
  triacontanoyl-CoA + O2 => (2E)-triacontenoyl-CoA + H2O2 [RHEA:85319]
  octacosanoyl-CoA + O2 => (2E)-octacosenoyl-CoA + H2O2 [RHEA:85323]
  hexacosanoyl-CoA + O2 => (2E)-hexacosenoyl-CoA + H2O2 [RHEA:78631]
  tetracosanoyl-CoA + O2 => (2E)-tetracosenoyl-CoA + H2O2 [RHEA:40319]
  (17Z)-hexacosenoyl-CoA + O2 => (2E,17Z)-hexacosadienoyl-CoA + H2O2 [RHEA:83115]
  (15Z)-tetracosenoyl-CoA + O2 => (2E,15Z)-tetracosadienoyl-CoA + H2O2 [RHEA:83047]
  (6Z,9Z,12Z,15Z,18Z)-tetracosapentaenoyl-CoA + O2 => (2E,6Z,9Z,12Z,15Z,18Z)-tetracosahexaenoyl-CoA + H2O2 [RHEA:39135]
  (6Z,9Z,12Z,15Z,18Z,21Z)-tetracosahexaenoyl-CoA + O2 => (2E,6Z,9Z,12Z,15Z,18Z,21Z)-tetracosaheptaenoyl-CoA + H2O2 [RHEA:39119]
  a long-chain 2,3-saturated fatty acyl-CoA + O2 => a long-chain (2E)-enoyl-CoA + H2O2 [RHEA:78851]
  docosanoyl-CoA + O2 => (2E)-docosenoyl-CoA + H2O2 [RHEA:78571]
  eicosanoyl-CoA + O2 => (2E)-eicosenoyl-CoA + H2O2 [RHEA:78587]
  octadecanoyl-CoA + O2 => (2E)-octadecenoyl-CoA + H2O2 [RHEA:38971]
  hexadecanoyl-CoA + O2 => (2E)-hexadecenoyl-CoA + H2O2 [RHEA:40167]
  tetradecanoyl-CoA + O2 => (2E)-tetradecenoyl-CoA + H2O2 [RHEA:40183]
  (13Z)-docosenoyl-CoA + O2 => (2E,13Z)-docosadienoyl-CoA + H2O2 [RHEA:83059]
  (11Z)-eicosenoyl-CoA + O2 => (2E,11Z)-eicosadienoyl-CoA + H2O2 [RHEA:86155]
  (9Z)-octadecenoyl-CoA + O2 => (2E,9Z)-octadecadienoyl-CoA + H2O2 [RHEA:86167]
  (7Z)-hexadecenoyl-CoA + O2 => (2E,7Z)-hexadecadienoyl-CoA + H2O2 [RHEA:86487]
  (5Z)-tetradecenoyl-CoA + O2 => (2E,5Z)-tetradecadienoyl-CoA + H2O2 [RHEA:86591]
  (11Z)-docosenoyl-CoA(4-) + O2 => (2E,11Z)-docosadienoyl-CoA + H2O2 [RHEA:86107]
  (9Z)-eicosenoyl-CoA + O2 => (2E,9Z)-eicosadienoyl-CoA + H2O2 [RHEA:87099]
  (7Z)-octadecenoyl-CoA + O2 => (2E,7Z)-octadecadienoyl-CoA + H2O2 [RHEA:87103]
  (5Z)-hexadecenoyl-CoA + O2 => (2E,5Z)-hexadecadienoyl-CoA + H2O2 [RHEA:87107]
  (4Z,7Z,10Z,13Z,16Z)-docosapentaenoyl-CoA + O2 => (2E,4Z,7Z,10Z,13Z,16Z)-docosahexaenoyl-CoA + H2O2 [RHEA:84735]
  (4Z,7Z,10Z,13Z,16Z,19Z)-docosahexaenoyl-CoA + O2 => (2E,4Z,7Z,10Z,13Z,16Z,19Z)-docosaheptaenoyl-CoA + H2O2 [RHEA:84211]
  (5Z,8Z,11Z,14Z)-eicosatetraenoyl-CoA + O2 => (2E,5Z,8Z,11Z,14Z)-eicosatetraenoyl-CoA + H2O2 [RHEA:84859]
  (5Z,8Z,11Z,14Z,17Z)-eicosapentaenoyl-CoA + O2 => (2E,5Z,8Z,11Z,14Z,17Z)-eicosahexaenoyl-CoA + H2O2 [RHEA:69643]
  (6Z,9Z,12Z)-octadecatrienoyl-CoA + O2 => (2E,6Z,9Z,12Z)-octadecatetraenoyl-CoA + H2O2 [RHEA:84907]
  (6Z,9Z,12Z,15Z)-octadecatetraenoyl-CoA + O2 => (2E,6Z,9Z,12Z,15Z)-octadecapentaenoyl-CoA + H2O2 [RHEA:84723]
  (4Z,7Z,10Z)-hexadecatrienoyl-CoA + O2 => (2E,4Z,7Z,10Z)-hexadecatetraenoyl-CoA + H2O2 [RHEA:84911]
  (4Z,7Z,10Z,13Z)-hexadecatetraenoyl-CoA + O2 => (2E,4Z,7Z,10Z,13Z)-hexadecapentaenoyl-CoA + H2O2 [RHEA:84727]
  (5Z,8Z,11Z)-tetradecatrienoyl-CoA + O2 => (2E,5Z,8Z,11Z)-tetradecatetraenoyl-CoA + H2O2 [RHEA:84731]
  a medium-chain 2,3-saturated fatty acyl-CoA + O2 => a medium-chain (2E)-enoyl-CoA + H2O2 [RHEA:78855]
  dodecanoyl-CoA + O2 => (2E)-dodecenoyl-CoA + H2O2 [RHEA:40171]
  decanoyl-CoA + O2 => (2E)-decenoyl-CoA + H2O2 [RHEA:40179]
  octanoyl-CoA + O2 => (2E)-octenoyl-CoA + H2O2 [RHEA:40175]
  hexanoyl-CoA + O2 => (2E)-hexenoyl-CoA + H2O2 [RHEA:40311]
  hexadecanedioyl-CoA + O2 => (2E)-hexadecenedioyl-CoA + H2O2 [RHEA:40275]
  glutaryl-CoA + O2 => (2E)-glutaconyl-CoA + H2O2 [RHEA:40315]
  Cofactors: FAD
  Location: Peroxisome
